Amiloride-sensitive amine oxidase [copper-containing] (ABP1, UniProt P19801)

Organism: Homo sapiens
Cofactors: 2 Copper, 4 Calcium, Topaquinone
EC: 1.4.3.22
Copies in the complex: 2

Function:
Catalyzes the degradation of compounds such as putrescine, histamine, spermine, and spermidine, substances involved in allergic and immune responses, cell proliferation, tissue differentiation, tumor formation, and possibly apoptosis. Placental DAO is thought to play a role in the regulation of the female reproductive function.

Reactions catalysed:
Histamine + Water + Oxygen => Imidazole-4-acetaldehyde + Ammonia + Hydrogen peroxide
Tyramine + Water + Oxygen => Homovanillin + Hydrogen peroxide + Ammonia